A KEGG ortholog group

Functional classification
* KEGG Orthology (KO) > Brite Hierarchies > Viral protein families > Viral proteins
* Viral proteins > dsDNA viruses > Poxviridae

Name of this ortholog: Poxviridae glutaredoxin-1
KEGG ortholog K25966
Symbol: O2L

References
* Ahn BY and Moss B. Glutaredoxin homolog encoded by vaccinia virus is a virion-associated enzyme with thioltransferase and dehydroascorbate reductase activities. Proc Natl Acad Sci U S A 89:7060-4 (1992) PMID:1496000
